A compound

Reactions:
this compound + 2-Oxoglutarate + Oxygen <=> 4-Chloro-2-methylphenol + Pyruvate + Succinate + CO2 (R10527, EC 1.14.11.43)

Name of this compound: (S)-2-(4-Chloro-2-methylphenoxy)propanoate
KEGG compound C20686
Also called: (S)-Mecoprop
